MNXR169698: 2-hydroxyflavanone C-glucosyltransferase

Reaction: UDP + H(+) + a 3'-(beta-D-glucopyranosyl)-2'-hydroxy-beta-oxodihydrochalcone = UDP-alpha-D-glucose + a 3'-hydro-2'-hydroxy-beta-oxodihydrochalcone
Mass and charge balanced.
Compounds:
- UDP (MNXM1102128; chebi:58223), C9H11N2O12P2, charge -3, SMILES O=C1C=CN([C@@H]2O[C@H](COP(=O)([O-])OP(=O)([O-])[O-])[C@@H](O)[C@H]2O)C(=O)N1
- H(+) (MNXM1; mnx:PROTON), H, charge 1, SMILES [H+]
- a 3'-(beta-D-glucopyranosyl)-2'-hydroxy-beta-oxodihydrochalcone (MNXM742940; chebi:142483), C21H13O8*9, charge 0, SMILES [*]C1=C([*])C([*])=C(C(=O)C([*])C(=O)C2=C([*])C([*])=C([*])C([C@@H]3O[C@H](CO)[C@@H](O)[C@H](O)[C@H]3O)=C2O)C([*])=C1[*]
- UDP-alpha-D-glucose (MNXM1364019; chebi:58885), C15H22N2O17P2, charge -2, SMILES O=C1C=CN([C@@H]2O[C@H](COP(=O)([O-])OP(=O)([O-])O[C@H]3O[C@H](CO)[C@@H](O)[C@H](O)[C@H]3O)[C@@H](O)[C@H]2O)C(=O)N1
- a 3'-hydro-2'-hydroxy-beta-oxodihydrochalcone (MNXM742939; chebi:142482), C15H3O3*9, charge 0, SMILES [*]C1=C([*])C([*])=C(C(=O)C([*])C(=O)C2=C([*])C([*])=C([*])C([*])=C2[*])C(O)=C1
EC numbers: 2.4.1.360 (2-hydroxyflavanone C-glucosyltransferase)

The same reaction in each source database:
- Rhea 51504: a 3'-hydro-2'-hydroxy-beta-oxodihydrochalcone + UDP-alpha-D-glucose = a 3'-(beta-D-glucopyranosyl)-2'-hydroxy-beta-oxodihydrochalcone + UDP + H(+)
